MNXR186772: reaction in the MetaNetX namespace

Reaction: All-tRNAs + nucleoside 5'-phosphate = tRNA-precursors + H2O
Not balanced or not checked.
Compounds:
- All-tRNAs (MNXM491204; seedM:cpd22348)
- nucleoside 5'-phosphate (MNXM737906; chebi:16701), C5H9O6P*2, charge 0, SMILES [*][C@@H]1[C@H](O)[C@@H](COP(=O)(O)O)O[C@H]1[*]
- tRNA-precursors (MNXM722277; seedM:cpd28576), C10H14O16P3*4, charge -3, SMILES [*]OP(=O)([O-])OC[C@H]1O[C@@H]([*])[C@H](O)[C@@H]1OP(=O)([O-])OC[C@H]1O[C@@H]([*])[C@H](O)[C@@H]1OP(=O)([O-])O[*]
- H2O (WATER; mnx:WATER), H2O, charge 0, SMILES [H]O[H]

The same reaction in each source database:
- ModelSEED rxn46262: H2O + tRNA-precursors = All-tRNAs + Nucleoside-Monophosphates
